Reaction: adenosine 3',5'-bisphosphate (MNXM1103458) + Protein tyrosine-O-sulfate (MNXM93873) = 3'-phosphoadenylyl sulfate (MNXM1104555) + Protein tyrosine (MNXM7713)
Mass and charge balanced.

The same reaction in each source database:
- KEGG: 3'-Phosphoadenylyl sulfate + Protein tyrosine <=> Adenosine 3',5'-bisphosphate + Protein tyrosine-O-sulfate
- ModelSEED: 3-phosphoadenylylsulfate + Protein tyrosine = Adenosine 3-5-bisphosphate + H+ + Protein tyrosine-O-sulfate

Names: 3'-phosphoadenylylsulfate:protein-tyrosine O-sulfotransferase; 3'-Phosphoadenylylsulfate:protein-tyrosine O-sulfotransferase; R02586; protein-tyrosine sulfotransferase
EC numbers: 2.8.2.20 (protein-tyrosine sulfotransferase)
Source identifiers: KEGG R02586, ModelSEED rxn06183
MetaNetX MNXR107597
